SynGO synapse annotation of Synpo
Organism: Mus musculus
Type: Gene Ontology causal activity model
Rationale: Regulation of Ca++ stores in spines. And in turn regulation of morphological and functional spine plasticity. "The mechanism through which SP may promote plasticity is indicated by the observations that STIM-1, the sensor of calcium concentration in stores, and Orai-1, the calcium-induced calcium entry channel, are colocalized with SP, in the same dendritic spines." Comparison of WT and SP-KO mice. Figure 6. Ca++ transients in response to photolysis of caged glutamate are larger in synaptopodin-containing spines regardless of spine shape 17/3/2017 Pim Fig.1/2: SP-KO results in changed synaptic transmission Fig.6: Ca++ transients in response to photolysis of caged glutamate are larger in synaptopodin-containing spines regardless of spine shape Fig.7: intracellular Ca-stores are responsible Fig.8/9: SER is involved since STIM1 and Orai1 move into spines.. Experimental description: Mice were obtained from a colony at the University of Freiburg (Deller et al., 2003), bred and raised at a local animal facility.

Annotated activities:
1. activity of Synpo [cell-based assay, confocal microscopy, electron microscopy, electrophysiology assay, genetically encoded fluorescent electrophysiology assay, immunodetection assay, knockout: PMID 25164660]
   part of: postsynaptic modulation of chemical synaptic transmission (occurs in glutamatergic synapse (part of hippocampal formation)) [PMID 25164660]

Gene products: Synpo